Organism: Bos taurus
Type: enzyme
EC: 3.4.21.5
General function: Involved in calcium ion binding
Specific function: Thrombin, which cleaves bonds after Arg and Lys, converts fibrinogen to fibrin and activates factors V, VII, VIII, XIII, and, in complex with thrombomodulin, protein C. Functions in blood homeostasis, inflammation and wound healing (By similarity).

Reactions
Coagulation factor VIII => Coagulation factor VIIIa
Coagulation factor V => Coagulation factor Va
Fibrinogen => Fibrin (loose)

Associated metabolites
Omeprazole

Protein: Prothrombin (gene F2, UniProt P00735, BMDBP00939)